1-(9Z-hexadecenoyl)-sn-glycero-3-phosphoethanolamine (cpd25196) in ModelSEED biochemistry

formula C21H42NO7P, charge 0, mass 451.0; SMILES CCCCCC/C=C\CCCCCCCC(=O)OC[C@@H](O)COP(=O)([O-])OCC[NH3+]; InChIKey DSOWUEHXZJUNID-WHXUGTBJSA-N

Synonyms: 1-16:1-2-lysophosphatidylethanolamine; 1-16:1-lysoPE; 1-16:1-lysophosphatidylethanolamine; 1-palmitoleoyl-sn-glycero-3-phosphoethanolamine

MetaCyc CPD-8354

Formed in:
- H2O [inside] + ATP [inside] + 1-(9Z-hexadecenoyl)-sn-glycero-3-phosphoethanolamine [inside] => ADP [inside] + Phosphate [inside] + H+ [inside] + 1-(9Z-hexadecenoyl)-sn-glycero-3-phosphoethanolamine [outside] (rxn18287, EC 3.6.3.1)